LDHA (Homo sapiens): relations recorded in Comparative Toxicogenomics Database
Gene-to-gene relations here were derived automatically, often by joining two papers through a shared chemical. They need not mean that one gene acts on the other.

LDHA catalyses a step that precedes the step catalysed by IL1B [PMID 20133848].
LDHA changes the state of ATP5PF [PMID 15949477, 20133848]; BCL2 [PMID 17136320, 20133848]; BID [PMID 19464277, 20133848, 23660334]; CASP3 [PMID 19464277, 20133848, 23660334, 26884717, 27566995]; IL2 [PMID 20133848, 22429591]; MMP2 [PMID 11929863, 17561096, 20133848]; PARP1 [PMID 20133848, 24100277]; PRNP [PMID 19697239, 20133848]; PTK2 [PMID 16124896, 17888894, 19464277, 20133848, 22440610, 22710416 and 2 more]; TP53 [PMID 17136320, 20133848, 22886373].
LDHA controls consumption of ethanol [PMID 20133848].
LDHA controls expression of ANXA5 [PMID 25762632]; MMP2 [PMID 27566995]; MMP9 [PMID 27566995]; SNAI1 [PMID 27566995]; TWIST1 [PMID 27566995].
LDHA controls production of reactive oxygen species [PMID 20133848].
LDHA has its expression controlled by AHR [PMID 31251971]; ATF4 [PMID 32569804, 36640941]; ATG4B; CTNNBIP1 [PMID 34900531]; G3BP1 [PMID 35945655]; HIF1A [PMID 8955077, 9632793, 11739637, 14645546, 30448556]; HMGA2 [PMID 34481905]; NFE2L2 [PMID 36858639]; NOG [PMID 27188386]; PKM [PMID 31251971, 31724279]; TP53 [PMID 15016801].
LDHA has its state changed by AQP7 [PMID 11972053, 32406909]; AQP9 [PMID 11972053, 19341753, 32406909]; AS3MT [PMID 28537708, 32406909]; ATOX1 [PMID 15359738, 32278528]; ATP7A [PMID 11350187, 14985339, 15359738, 15467011, 15923132, 21336677 and 5 more]; ATP7B [PMID 15359738, 16549536, 24368744, 24522273, 32278528]; BCL2 [PMID 15449323, 26270818]; CLDN3 [PMID 15359738, 23053666]; CLDN4 [PMID 15359738, 23053666]; CTSL [PMID 23968587, 32406909]; CXCL8 [PMID 25435355, 28238931]; FLG [PMID 24380925, 33159713]; FLOT1 [PMID 22669515, 25895662]; FLOT2 [PMID 22669515, 25895662]; GSTO1 [PMID 16930657, 32406909]; HSPA1A [PMID 25435355, 31730894]; MTHFR [PMID 15359738, 24583748]; OGA; PNP [PMID 12928150, 19248796, 32406909]; SCO1 [PMID 15359738, 21563821]; SCO2 [PMID 15359738, 21563821, 23345593]; SELENBP1 [PMID 15359738, 23720494]; SLC23A1 [PMID 20519558, 26270818]; SLC23A2 [PMID 26270818]; SLC31A1 [PMID 15359738, 25594011, 32278528].
LDHA has its state changed by SLC31A2 [PMID 15359738, 24522273]; SLCO1B1 [PMID 16479312, 32406909]; SMIM1 [PMID 15359738, 23720494].
LDHA is affected by (R,R,R)-alpha-tocopherol [PMID 26270818]; (S)-ropivacaine [PMID 36858639]; (Z)-3-butylidenephthalide [PMID 23770345]; 1,10-phenanthroline [PMID 19502547]; 1,4-benzoquinone [PMID 30448556]; 17beta-estradiol [PMID 20823114, 37080528]; 17beta-hydroxy-17-methylestra-4,9,11-trien-3-one [PMID 17220478]; 2,2',4,4',5,5'-hexachlorobiphenyl [PMID 30821169]; 2,2',5,5'-tetrachlorobiphenyl [PMID 21703328]; 2,3',4,4',5-Pentachlorobiphenyl [PMID 30821169, 31251971]; 2,3,7,8-tetrachlorodibenzodioxine [PMID 15667827, 16443690, 17884332, 21570461, 22574217, 23152189 and 2 more]; 2-(2-amino-3-methoxyphenyl)chromen-4-one [PMID 31724279]; 2-deoxy-D-glucose [PMID 35945655]; 3,3',4,4',5-pentachlorobiphenyl [PMID 23196670, 30821169]; 3-methyladenine [PMID 32569804, 34481905, 36336208]; 4,4'-sulfonyldiphenol [PMID 34186270]; 4-hydroxyphenyl retinamide [PMID 16570282, 16671099]; 4-phenylbutyric acid [PMID 32569804, 36473502]; 5-fluorouracil; Arsenic Trioxide [PMID 20458559]; Bisphenol B [PMID 34186270]; CCCP [PMID 34481905]; CH-223191 [PMID 23152189]; Copper; Cuprizon [PMID 34122009].
LDHA is affected by DDT [PMID 31724279]; Delta(9)-tetrahydrocannabinol [PMID 32103029]; Fusaric acid [PMID 31654802]; Glucose [PMID 27566995, 31654802, 35385194]; L-ascorbic acid [PMID 26270818]; LY294002 [PMID 35122754]; N(alpha)-methyl-L-tryptophan [PMID 31054353]; N-acetyl-L-cysteine [PMID 30821169, 31251971, 31724279]; N-methyl-4-phenylpyridinium [PMID 26768367]; Nonidet P-40 [PMID 26552463]; Resveratrol [PMID 23557933]; Salinomycin [PMID 19682730]; Tramadol [PMID 27317026]; Yessotoxin [PMID 30679557]; acrylamide [PMID 32763439]; all-trans-retinoic acid [PMID 20530235, 23724009, 33167477]; alpha-naphthoflavone [PMID 23152189]; ammonium hexachloroplatinate [PMID 19110044]; aristolochic acid A [PMID 31009690, 33212167]; arsenite(3-) [PMID 32406909]; artenimol; azoxystrobin [PMID 33512557]; benzo[a]pyrene [PMID 25435355, 27901495, 33278487]; benzo[a]pyrene diol epoxide I [PMID 20382639]; bis(2-ethylhexyl) phthalate [PMID 31163220].
LDHA is affected by bisphenol A [PMID 12075121, 21786754, 24909818, 25181051, 29065941, 29275510 and 10 more]; bisphenol F [PMID 34186270]; bruceine D [PMID 34900531]; bucladesine [PMID 20823114]; cadmium atom [PMID 10866824, 21694771, 33040242, 34481905, 36336208]; caffeine [PMID 11793227, 35688186]; calcitriol [PMID 15951637, 16847355]; carcinogenic agent [PMID 22269147]; chloropicrin [PMID 26352163]; chromium(6+) [PMID 19616015]; cisplatin [PMID 27594783]; cobalt dichloride [PMID 16990490, 17553155, 19502547, 24386269, 24486526]; cobalt(2+) sulfate [PMID 19502547]; coumarin [PMID 35688186]; crocidolite asbestos [PMID 29553831]; curcumin [PMID 36640941, 36924976]; cyclosporin A [PMID 21163907]; cylindrospermopsin [PMID 27494769]; desferrioxamine B [PMID 34998824, 36116563]; dexmedetomidine [PMID 36858639]; diallyl trisulfide [PMID 27566995, 34995734]; dioxygen [PMID 10866824, 11739637, 19502547, 20880076, 22363556, 23880069 and 5 more]; disodium selenite [PMID 18175754]; dorsomorphin [PMID 27188386]; doxorubicin [PMID 29803840].
LDHA is affected by enzyme inhibitor [PMID 23301498]; ethanol [PMID 28986285]; ethyl methanesulfonate [PMID 23649840]; ferulic acid [PMID 26270818]; fomepizole [PMID 38042273]; formaldehyde [PMID 23649840, 33259821, 36116563]; graphene oxide [PMID 25996036]; graphite [PMID 22157353]; hexamethylene diisocyanate [PMID 19110044]; hypochlorous acid [PMID 36924976]; ivermectin [PMID 32959892]; mebendazole [PMID 37473966]; medroxyprogesterone acetate [PMID 20823114]; menadione [PMID 20044591]; methyl methanesulfonate [PMID 23649840]; methylmercury chloride [PMID 23179753, 27188386]; mono(2-ethylhexyl) phthalate [PMID 33159713]; mutagen [PMID 22269147]; myricetin [PMID 36116563]; nickel dichloride [PMID 12426141, 12729255, 12839937, 22110744, 27452194, 33596451]; niclosamide [PMID 22576131, 36318118]; ochratoxin A [PMID 32835834]; oxamic acid [PMID 21332213]; ozone [PMID 21621609, 26270818]; paracetamol [PMID 11793227, 29067470, 33387578, 38042273].
LDHA is affected by perfluorononanoic acid [PMID 32588087]; perfluorooctanoic acid [PMID 36326898]; phenobarbital [PMID 19159669]; phenylmercury acetate [PMID 26272509, 27188386]; picoxystrobin [PMID 33512557]; potassium dichromate [PMID 32569804, 36473502, 37146930]; progesterone [PMID 18037150, 23018184]; pyrimidifen [PMID 33512557]; quercetin [PMID 19207037, 25658812, 35945655]; retinoid [PMID 28886987]; ribonucleotide; rotenone [PMID 33512557, 37473966]; roxadustat [PMID 33596451]; silicon dioxide [PMID 23806026, 25895662]; sirolimus [PMID 36336208, 36640941]; sodium arsenite [PMID 20886546, 28595984, 34032870]; sulindac sulfide [PMID 12734198]; sunitinib [PMID 31533062]; tanespimycin [PMID 31370342]; tapentadol [PMID 27317026]; temozolomide [PMID 31758290]; thimerosal [PMID 27188386]; thioacetamide [PMID 11793227]; torkinib [PMID 30679557]; trichostatin A [PMID 24935251, 26272509, 27188386].
LDHA is affected by trimellitic anhydride [PMID 19110044]; tunicamycin [PMID 22378314, 36473502]; ubiquinone-0 [PMID 36847822]; uranium atom [PMID 15672453]; urethane [PMID 28818685]; valproic acid [PMID 15901671, 23179753, 24383497, 24935251, 26272509, 27188386]; zinc protoporphyrin [PMID 36858639].
LDHA is in a complex with ESR1; G3BP1; HIF1A; NDRG1.